PCDHB15 (Homo sapiens): relations recorded in Comparative Toxicogenomics Database
Gene-to-gene relations here were derived automatically, often by joining two papers through a shared chemical. They need not mean that one gene acts on the other.

PCDHB15 has its expression controlled by NOG [PMID 27188386].
PCDHB15 is affected by CGP 52608 [PMID 28238834]; aflatoxin B1 [PMID 20106945, 27153756, 30157460]; benzo[a]pyrene [PMID 22178795, 27901495]; cisplatin [PMID 27392435]; dorsomorphin [PMID 27188386]; doxorubicin [PMID 29803840]; lead(0) [PMID 31636367]; perfluorononanoic acid [PMID 25812627]; perfluorooctane-1-sulfonic acid [PMID 25812627]; perfluorooctanoic acid [PMID 25812627]; sunitinib [PMID 31533062]; valproic acid [PMID 23179753, 25979313, 26272509, 27188386].
PCDHB15 is in a complex with RORA.